OptFlux repository model iBif452: Maltose and Maltopentaose and Maltotetraose and Maltotriose/Exchange
Organism: an organism that the file does not name
6 reactions.

Boundary reactions, boundary, closed by default: Maltose_C12H22O11; 1,4-alpha-D-glucan_C36H62O31; Maltopentaose_C30H52O26; Maltohexaose_C36H62O31; Maltotetraose_C24H42O21; Maltotriose_C18H32O16.